Organism: Bos taurus
Type: enzyme
General function: Involved in heparan sulfate proteoglycan binding
Specific function: Cell surface proteoglycan that bears heparan sulfate

Associated metabolites:
Heparan sulfate

Protein: Glypican 1 (gene GPC1, UniProt Q2KJ65, BMDBP01581)